# Glutathione transport system permease protein gsiC (gsiC, b0831, UniProt P75798)

Organism: Escherichia coli K-12 MG1655
Location: Cell inner membrane; Multi-pass membrane protein
General function: Involved in transporter activity
Specific function: Part of the ABC transporter complex gsiABCD involved in glutathione import. Probably responsible for the translocation of the substrate across the membrane (Probable)

## Metabolites
Adenosine triphosphate; ADP; Glutathione; Hydrogen ion; Phosphate; Water

## Gene Ontology
Component: cell part; membrane
Function: transporter activity
Process: establishment of localization; transport

## References
PMID 9278503, PMID 15919996, PMID 16738553, PMID 8905232, PMID 16109926